phenoxodiol
Homo sapiens, Comparative Toxicogenomics Database, MeSH C471183

Phenoxodiol results in increased activity of protein:
- BID, CASP2 (PMID 16388521)

Phenoxodiol results in decreased activity of protein:
- ENOX2 (PMID 20518072)

Phenoxodiol results in increased degradation of protein:
- XIAP (PMID 16388521)

Interactions in context:
- [phenoxodiol results in decreased activity of ENOX2 protein] which results in increased abundance of NAD (PMID 20518072)

Effects on cell and tissue processes:
- hexacyanoferrate III inhibits the reaction [[[phenoxodiol results in decreased activity of ENOX2 protein] which results in increased abundance of NAD] which results in increased apoptotic process], in HeLa Cells (PMID 20518072)
- [[phenoxodiol results in decreased activity of ENOX2 protein] which results in increased abundance of NAD] which results in increased apoptotic process, in HeLa Cells (PMID 20518072)
- Pyruvic Acid inhibits the reaction [[[phenoxodiol results in decreased activity of ENOX2 protein] which results in increased abundance of NAD] which results in increased apoptotic process], in HeLa Cells (PMID 20518072)
